Bemegride (JAN/INN)
KEGG drug D01957
Also called: Megibal (TN)

Properties
* Formula: C8H13NO2
* Exact mass: 155.0946
* Mol weight: 155.19

Efficacy
* Stimulant (central), Diagnostic

Classification
* Anatomical Therapeutic Chemical (ATC) classification > R RESPIRATORY SYSTEM > R07 OTHER RESPIRATORY SYSTEM PRODUCTS > R07A OTHER RESPIRATORY SYSTEM PRODUCTS > R07AB Respiratory stimulants > R07AB05 Bemegride

Comment
* Piperidinedione derivative
* ATC code: R07AB05

Cross-references
* CAS: 64-65-3
* PubChem: 7849019
* LigandBox: D01957
* NIKKAJI: J1.404D
